Reaction: 1,2-Dideoxy-D-hexulose 6-phosphate (MNXM165416) + NADPH (MNXM738702) = 2-C-Ethyl-D-erythritol 4-phosphate (MNXM165869) + NADP(+) (MNXM5)
Not balanced or not checked.

The same reaction in each source database:
- SABIO-RK: H+ + NADPH + 1,2-Dideoxy-D-hexulose 6-phosphate = NADP+ + 2-C-Ethyl-D-erythritol 4-phosphate

Names: 1-deoxy-D-xylulose-5-phosphate reductoisomerase
EC numbers: 1.1.1.267 (1-deoxy-D-xylulose-5-phosphate reductoisomerase)
Source identifiers: SABIO-RK 7219
MetaNetX MNXR133293
